kojic acid
Mus musculus, Comparative Toxicogenomics Database, MeSH C011890

Kojic acid results in increased expression of mRNA:
- Ca13, Ccnb1, Il1rl1, Jun, Scarb1 (PMID 19000923)

Kojic acid results in decreased phosphorylation of protein:
- Creb1, Mapk1, Mapk3 (PMID 27586645)

Kojic acid results in decreased expression of protein:
- Dct, Mc1r, Tyrp1 (PMID 27586645)

Kojic acid results in decreased activity of protein:
- Tyr (PMID 27586645)

Interactions in context:
- [Diethylnitrosamine co-treated with kojic acid] results in increased expression of ABCC6 mRNA (PMID 17917374)
- [Diethylnitrosamine co-treated with kojic acid] results in increased expression of ABCC9 mRNA (PMID 17917374)
- [Diethylnitrosamine co-treated with kojic acid] results in increased expression of ABCD1 mRNA (PMID 17917374)
- [Diethylnitrosamine co-treated with kojic acid] results in increased expression of ABCF2 mRNA (PMID 17917374)
- [Diethylnitrosamine co-treated with kojic acid] results in decreased expression of ABHD1 mRNA (PMID 17917374)
- [Diethylnitrosamine co-treated with kojic acid co-treated with Ascorbic Acid] results in increased expression of ANXA5 mRNA (PMID 17917374)
- [Diethylnitrosamine co-treated with kojic acid co-treated with Ascorbic Acid] results in increased expression of ATM mRNA (PMID 17917374)
- [Diethylnitrosamine co-treated with kojic acid co-treated with Ascorbic Acid] results in increased expression of BCL2L2 mRNA (PMID 17917374)
- [Diethylnitrosamine co-treated with kojic acid co-treated with Ascorbic Acid] results in increased expression of CCL21A mRNA (PMID 17917374)
- [Diethylnitrosamine co-treated with kojic acid co-treated with Ascorbic Acid] results in increased expression of CCL3 mRNA (PMID 17917374)
- [Diethylnitrosamine co-treated with kojic acid co-treated with Ascorbic Acid] results in increased expression of CCNC mRNA (PMID 17917374)
- [Diethylnitrosamine co-treated with kojic acid co-treated with Ascorbic Acid] results in increased expression of CCND1 mRNA (PMID 17917374)
- [Diethylnitrosamine co-treated with kojic acid co-treated with Ascorbic Acid] results in increased expression of CCNG1 mRNA (PMID 17917374)
- [Diethylnitrosamine co-treated with kojic acid co-treated with Ascorbic Acid] results in increased expression of CDKN1A mRNA (PMID 17917374)
- [Diethylnitrosamine co-treated with kojic acid] results in decreased expression of CHST4 mRNA (PMID 17917374)
- [Diethylnitrosamine co-treated with kojic acid co-treated with Ascorbic Acid] results in increased expression of CYP2A5 mRNA (PMID 17917374)
- [Diethylnitrosamine co-treated with kojic acid co-treated with Ascorbic Acid] results in increased expression of CYP2B10 mRNA (PMID 17917374)
- [Diethylnitrosamine co-treated with kojic acid co-treated with Ascorbic Acid] results in increased expression of CYP2B9 mRNA (PMID 17917374)
- [Diethylnitrosamine co-treated with kojic acid co-treated with Ascorbic Acid] results in increased expression of CYP4A10 mRNA (PMID 17917374)
- [Diethylnitrosamine co-treated with kojic acid] results in decreased expression of CYP4B1 mRNA (PMID 17917374)
- [Diethylnitrosamine co-treated with kojic acid co-treated with Ascorbic Acid] results in increased expression of CYP7A1 mRNA (PMID 17917374)
- [Diethylnitrosamine co-treated with kojic acid] results in increased expression of CYP7A1 mRNA (PMID 17917374)
- [Diethylnitrosamine co-treated with kojic acid co-treated with Ascorbic Acid] results in increased expression of ERCC2 mRNA (PMID 17917374)
- [Diethylnitrosamine co-treated with kojic acid co-treated with Ascorbic Acid] results in increased expression of ERCC4 mRNA (PMID 17917374)
- [Diethylnitrosamine co-treated with kojic acid co-treated with Ascorbic Acid] results in increased expression of ERCC5 mRNA (PMID 17917374)
- [Diethylnitrosamine co-treated with kojic acid co-treated with Ascorbic Acid] results in increased expression of GSR mRNA (PMID 17917374)
- [Diethylnitrosamine co-treated with kojic acid] results in increased expression of GSTM3 mRNA (PMID 17917374)
- [Diethylnitrosamine co-treated with kojic acid co-treated with Ascorbic Acid] results in increased expression of HSPE1 mRNA (PMID 17917374)
- [Diethylnitrosamine co-treated with kojic acid co-treated with Ascorbic Acid] results in increased expression of PCNA protein (PMID 17917374)
- [Diethylnitrosamine co-treated with kojic acid co-treated with Ascorbic Acid] results in increased expression of RAD50 mRNA (PMID 17917374)
- [Diethylnitrosamine co-treated with kojic acid] results in decreased expression of SULT1E1 mRNA (PMID 17917374)
- [Diethylnitrosamine co-treated with kojic acid] results in decreased expression of TPST2 mRNA (PMID 17917374)
- [Diethylnitrosamine co-treated with kojic acid co-treated with Ascorbic Acid] results in increased expression of TRP53 mRNA (PMID 17917374)
- [Diethylnitrosamine co-treated with kojic acid co-treated with Ascorbic Acid] results in increased expression of UGT1A2 mRNA (PMID 17917374)
- [Diethylnitrosamine co-treated with kojic acid co-treated with Ascorbic Acid] results in increased expression of UNG mRNA (PMID 17917374)

Effects on cell and tissue processes:
- kojic acid affects the reaction [alpha-MSH results in increased melanin biosynthetic process], in Melanocytes, Cell Line, Tumor (PMID 29486182)
- kojic acid results in decreased melanin biosynthetic process, in Skin, Cell Line, Tumor (PMID 27586645)
